TRM44 (SGD:S000005951)
Organism: Saccharomyces cerevisiae S288C
Type: Gene Ontology causal activity model

Annotated activities:
- TRM44 acts in tRNA methylation [PMID 18025252]
- TRM44 acts in tRNA nucleoside ribose methylation [PMID 32053677]
- TRM44 has tRNA (uridine) methyltransferase activity [PMID 18025252]
Other statements:
- TRM44 (located in cytoplasm) [PMID 14562095]
- tRNA (uridine) methyltransferase activity